2-amino-5-phosphono-3-pentenoate (cpd33066) in ModelSEED biochemistry

formula C5H9NO5P, charge -1, mass 194.104; SMILES [NH3+][C@@H](/C=C\CP(=O)([O-])O)C(=O)[O-]; InChIKey TUMOUMLCWZEIRK-XDSMRRFISA-M

Synonyms: 2-amino-5-phosphonopentanoate; L-2-amino-5-phosphono-3-cis-pentenoate; L-APPA; APPA

MetaCyc CPD-16790

Formed in:
- L-Amino-Acids + 2-keto-5-phospho-3-cis-pentenoate <=> 2-Oxo-carboxylates + 2-amino-5-phosphono-3-pentenoate (rxn43792)
- 2-amino-4-hydroxy-5-phosphonopentanoate <=> H2O + 2-amino-5-phosphono-3-pentenoate (rxn48189)
Consumed in:
- ATP + L-Arginine + 2-amino-5-phosphono-3-pentenoate <=> ADP + Phosphate + H+ + Rhizocticin A (rxn45184)